Inhibition, Fatty acid oxidation
Key event 2065, AOP-Wiki

Level of organisation: Cellular

Part of:
- PM2.5-related AOP frameworks on liver diseases (AOP 454, as key event)